WHAMMP3 (Homo sapiens): relations recorded in Comparative Toxicogenomics Database

WHAMMP3 is affected by (+)-catechin [PMID 24763279]; 4,4'-sulfonyldiphenol [PMID 33476716]; Arsenic [PMID 25304211]; aristolochic acid A [PMID 33212167]; butanal [PMID 26079696]; cisplatin [PMID 27392435]; hydrogen peroxide [PMID 18951874]; pentanal [PMID 26079696]; sunitinib [PMID 31533062]; theophylline [PMID 18951874].